Pathway: chorismate biosynthesis
Organism: Coccidioides posadasii (strain C735) (Valley fever fungus)

Class: Metabolic intermediate biosynthesis

Sub-pathway: chorismate from D-erythrose 4-phosphate and phosphoenolpyruvate
Step 2 of 7: Pentafunctional AROM polypeptide, gene CPC735_008210, UniProt C5PA86, EC 4.2.3.4, 2.5.1.19, 2.7.1.71, 4.2.1.10, 1.1.1.25
  7-phospho-2-dehydro-3-deoxy-D-arabino-heptonate = 3-dehydroquinate + phosphate [RHEA:21968]
  3-dehydroquinate = 3-dehydroshikimate + H2O [RHEA:21096]
  shikimate + NADP(+) = 3-dehydroshikimate + NADPH + H(+) [RHEA:17737]
  shikimate + ATP = 3-phosphoshikimate + ADP + H(+) [RHEA:13121]
  3-phosphoshikimate + phosphoenolpyruvate = 5-O-(1-carboxyvinyl)-3-phosphoshikimate + phosphate [RHEA:21256]
  Cofactors: Zn(2+)
  Location: Cytoplasm
  Evidence for the pathway: by sequence model
Step 3 of 7: Pentafunctional AROM polypeptide, gene CPC735_008210, UniProt C5PA86, EC 4.2.3.4, 2.5.1.19, 2.7.1.71, 4.2.1.10, 1.1.1.25
  7-phospho-2-dehydro-3-deoxy-D-arabino-heptonate = 3-dehydroquinate + phosphate [RHEA:21968]
  3-dehydroquinate = 3-dehydroshikimate + H2O [RHEA:21096]
  shikimate + NADP(+) = 3-dehydroshikimate + NADPH + H(+) [RHEA:17737]
  shikimate + ATP = 3-phosphoshikimate + ADP + H(+) [RHEA:13121]
  3-phosphoshikimate + phosphoenolpyruvate = 5-O-(1-carboxyvinyl)-3-phosphoshikimate + phosphate [RHEA:21256]
  Cofactors: Zn(2+)
  Location: Cytoplasm
  Function: The AROM polypeptide catalyzes 5 consecutive enzymatic reactions in prechorismate polyaromatic amino acid biosynthesis.
  Evidence for the pathway: by sequence model
Step 4 of 7: Pentafunctional AROM polypeptide, gene CPC735_008210, UniProt C5PA86, EC 4.2.3.4, 2.5.1.19, 2.7.1.71, 4.2.1.10, 1.1.1.25
  7-phospho-2-dehydro-3-deoxy-D-arabino-heptonate = 3-dehydroquinate + phosphate [RHEA:21968]
  3-dehydroquinate = 3-dehydroshikimate + H2O [RHEA:21096]
  shikimate + NADP(+) = 3-dehydroshikimate + NADPH + H(+) [RHEA:17737]
  shikimate + ATP = 3-phosphoshikimate + ADP + H(+) [RHEA:13121]
  3-phosphoshikimate + phosphoenolpyruvate = 5-O-(1-carboxyvinyl)-3-phosphoshikimate + phosphate [RHEA:21256]
  Cofactors: Zn(2+)
  Location: Cytoplasm
  Function: The AROM polypeptide catalyzes 5 consecutive enzymatic reactions in prechorismate polyaromatic amino acid biosynthesis.
  Evidence for the pathway: by sequence model
Step 5 of 7: Pentafunctional AROM polypeptide, gene CPC735_008210, UniProt C5PA86, EC 4.2.3.4, 2.5.1.19, 2.7.1.71, 4.2.1.10, 1.1.1.25
  7-phospho-2-dehydro-3-deoxy-D-arabino-heptonate = 3-dehydroquinate + phosphate [RHEA:21968]
  3-dehydroquinate = 3-dehydroshikimate + H2O [RHEA:21096]
  shikimate + NADP(+) = 3-dehydroshikimate + NADPH + H(+) [RHEA:17737]
  shikimate + ATP = 3-phosphoshikimate + ADP + H(+) [RHEA:13121]
  3-phosphoshikimate + phosphoenolpyruvate = 5-O-(1-carboxyvinyl)-3-phosphoshikimate + phosphate [RHEA:21256]
  Cofactors: Zn(2+)
  Location: Cytoplasm
  Function: The AROM polypeptide catalyzes 5 consecutive enzymatic reactions in prechorismate polyaromatic amino acid biosynthesis.
  Evidence for the pathway: by sequence model
Step 6 of 7: Pentafunctional AROM polypeptide, gene CPC735_008210, UniProt C5PA86, EC 4.2.3.4, 2.5.1.19, 2.7.1.71, 4.2.1.10, 1.1.1.25
  7-phospho-2-dehydro-3-deoxy-D-arabino-heptonate = 3-dehydroquinate + phosphate [RHEA:21968]
  3-dehydroquinate = 3-dehydroshikimate + H2O [RHEA:21096]
  shikimate + NADP(+) = 3-dehydroshikimate + NADPH + H(+) [RHEA:17737]
  shikimate + ATP = 3-phosphoshikimate + ADP + H(+) [RHEA:13121]
  3-phosphoshikimate + phosphoenolpyruvate = 5-O-(1-carboxyvinyl)-3-phosphoshikimate + phosphate [RHEA:21256]
  Cofactors: Zn(2+)
  Location: Cytoplasm
  Evidence for the pathway: by sequence model
